swietenine
Mus musculus, Comparative Toxicogenomics Database, MeSH C546524

Interactions in context:
- swietenine affects the reaction [LEPR protein affects the phosphorylation of AKT1 protein] (PMID 36880193)
- swietenine inhibits the reaction [Isoproterenol results in increased phosphorylation of AKT1 protein] (PMID 32686902)
- swietenine inhibits the reaction [LEPR gene mutant form results in increased expression of CASP1 protein] (PMID 36066211)
- swietenine affects the reaction [LEPR protein affects the activity of GPT protein] (PMID 36880193)
- swietenine affects the reaction [LEPR protein affects the expression of HMOX1 mRNA] (PMID 36880193)
- swietenine affects the reaction [LEPR protein affects the expression of HMOX1 protein] (PMID 36880193)
- swietenine inhibits the reaction [LEPR gene mutant form results in increased expression of IL18 protein] (PMID 36066211)
- swietenine inhibits the reaction [LEPR gene mutant form results in increased expression of IL1B protein] (PMID 36066211)
- swietenine affects the reaction [LEPR protein affects the expression of NFE2L2 protein] (PMID 36880193)
- swietenine inhibits the reaction [LEPR gene mutant form results in increased abundance of Creatinine] (PMID 36066211)
- swietenine inhibits the reaction [LEPR gene mutant form results in increased abundance of Urea] (PMID 36066211)
- swietenine inhibits the reaction [LEPR gene mutant form results in increased abundance of Uric Acid] (PMID 36066211)
- swietenine inhibits the reaction [LEPR gene mutant form results in increased expression of NLRP3 protein] (PMID 36066211)
- swietenine inhibits the reaction [LEPR gene mutant form results in increased expression of RELA protein] (PMID 36066211)
- swietenine inhibits the reaction [Isoproterenol results in increased expression of NPPA mRNA] (PMID 32686902)
- swietenine inhibits the reaction [Isoproterenol results in increased expression of NPPB mRNA] (PMID 32686902)

Effects on cell and tissue processes:
- swietenine inhibits the reaction [Isoproterenol results in increased cardiac muscle hypertrophy], in Myocardium (PMID 32686902)
- swietenine affects the reaction [[LEPR protein affects cholesterol metabolic process] which affects the expression of Cholesterol], in Serum (PMID 36880193)
- swietenine affects the reaction [[LEPR protein affects cholesterol metabolic process] which affects the expression of Cholesterol, HDL], in Serum (PMID 36880193)
- swietenine affects the reaction [[LEPR protein affects cholesterol metabolic process] which affects the expression of Cholesterol, LDL], in Serum (PMID 36880193)
- swietenine affects the reaction [LEPR protein affects collagen fibril organization], in Liver (PMID 36880193)
- swietenine affects the reaction [[LEPR protein affects detection of oxidative stress] which affects the abundance of Glutathione], in Liver (PMID 36880193)
- swietenine affects the reaction [[LEPR protein affects detection of oxidative stress] which affects the abundance of Malondialdehyde], in Liver (PMID 36880193)
- swietenine inhibits the reaction [[LEPR protein affects fatty acid metabolic process] which affects the abundance of Fatty Acids, Nonesterified], in Serum (PMID 36880193)
- swietenine affects the reaction [LEPR protein affects L-aspartate:2-oxoglutarate aminotransferase activity], in Liver (PMID 36880193)
- swietenine affects the reaction [LEPR protein affects lipid droplet formation], in Liver (PMID 36880193)
- swietenine affects the reaction [LEPR protein affects superoxide dismutase activity], in Liver (PMID 36880193)
- swietenine affects the reaction [[LEPR protein affects triglyceride metabolic process] which affects the expression of Triglycerides], in Serum (PMID 36880193)
